Candidate Homo sapiens genes, from OCR of the figure and alias matching: ERCC1, STAT3, JAK2, CDK8, WEE1, BAD, TIMP2
Candidate Mus musculus genes, from OCR of the figure and alias matching: Stat3, Jak2, Cdk8, Wee1, Bad

Caption: Pathways of elemene reversing drug resistance through the apoptotic pathway. The symble ↑ indicates upregulated expression. The symble ↓ indicates downregulated expression.
Paper: Recent Advances in Understanding the Mechanisms of Elemene in Reversing Drug Resistance in Tumor Cells: A Review. Tiantian Tan, et al. Molecules. 2021 Oct;26(19):5792. PMC8510449, F6
Pathway figure: Recent Advances in Understanding the Mechanisms of Elemene in Reversing Drug Resistance in Tumor Cells: A Review
